Pathway figure: Signaling pathways engaged by the LMP2A gene
Paper: Epstein–Barr Virus-Associated Malignancies: Roles of Viral Oncoproteins in Carcinogenesis. Ahmed El-Sharkawy, et al. Front Oncol. 2018;8:265. PMC6082928, F6
Text mining of the figure suggests these Homo sapiens genes: BCR, GSK3B, CTNNB1

Caption: A schematic diagram showing the signaling pathways engaged by the LMP2A gene. The N terminal domain of LMP2A prevents B cell receptor (BCR) signaling by recruiting Nedd4-like ubiquitin-protein ligases and B-cell signaling molecules, leading to the degradation of LMP2A and its associated molecules in a ubiquitin-dependent manner. LMP2A also provides a survival signal to BCR-negative B-cells through the activation of the Ras/phosphotidylinositol 3-kinase (PI3-K)/Akt pathway. Activating this pathway induces the transcription of anti-apototic genes, the expression of which is controlled by NF-κ B. Notch signaling regulates various cellular processes including cell survival and proliferation. In LMP2A-expressing splenic B cells, Notch activation is reported. Notch signaling is closely related to the pathogenesis of Hodgkin lymphoma (HL). LMP2A perturbs the turnover of β-catenin and other proteins that are involved in Wnt signaling. β-catenin is stabilized and activated by LMP2A through PI3-K/Akt activation, which inhibits glycogen synthase kinase-3β (GSK-3β). The association of LMP2A with mitogen-activated protein kinase (MAPK) was implicated in the development of B-cell malignancy while the activation of MAPK was not observed in LMP2A-expressing epithelial cells. The multiple cysteine motifs within the C-terminal of LMP2A are required for LMP2A palmitoylation. Studies of the proposed palmitoylation are required for LMP2A-mediated survival signal and function as they regulate the protein interaction or localization required for LMP2A-mediated cell survival.
